PUS10 (pseudouridylate synthase 10)
Signalling relations curated in SPIKE. Organism: Homo sapiens.

- Upstream: ATR regulates (effect not stated) PUS10 by phosphorylation. Stokes et al (Comb Lab) [Stokes 2007, PMID 18077418]
- Upstream: ATM regulates (effect not stated) PUS10 by phosphorylation [Matsuoka 2007, PMID 17525332]